# Transferred to 7.2.4.2 and 4.1.1.112
EC 4.1.1.3
Class: Lyases > Carbon-carbon lyases > Carboxy-lyases

[Comment]
* Transferred entry: oxaloacetate decarboxylase. Now recognized to be two enzymes EC 7.2.4.2 [oxaloacetate decarboxylase (Na+ extruding)] and EC 4.1.1.112 (oxaloacetate decarboxylase).

[History]
* EC 4.1.1.3 created 1961 as EC 4.1.1.3, modified 1986, modified 2000, deleted 2018
